2-Chloro-5-oxo-2,5-dihydrofuran-2-acetate (cpd02753) in ModelSEED biochemistry

formula C6H4ClO4, charge -1, mass 175.0; SMILES O=C([O-])C[C@@]1(Cl)C=CC(=O)O1; InChIKey WGZZDRVKIXVYEI-ZCFIWIBFSA-M

Synonyms: (+)-4-chloromuconolactone; (+)-4-chloromuconolactone(1-); (2R)-2-chloro-2,5-dihydro-5-oxofuran-2-acetate; (R)-2-chloro-2,5-dihydro-5-oxofuran-2-acetate; 2-Chloro-2,5-dihydro-5-oxofuran-2-acetate; 2-chloro-2,5-dihydro-5-oxofuran-2-acetate; 5-Chloro-2,5-dihydro-2-oxofuran-5-acetate; [(2R)-2-chloro-5-oxo-2,5-dihydrofuran-2-yl]acetate

KEGG C04522; MetaCyc 2-CL-5-OXO-2-5-DIH-FURAN-2-ACETATE; ChEBI 85538

Formed in:
- H+ + 4-Carboxymethylenebut-2-en-4-olide => 2-Chloro-5-oxo-2,5-dihydrofuran-2-acetate (rxn03103)
Consumed in:
- 2-Chloro-5-oxo-2,5-dihydrofuran-2-acetate <=> H+ + 3-Chloro-cis,cis-muconate (rxn02970, EC 5.5.1.7)
- 2-Chloro-5-oxo-2,5-dihydrofuran-2-acetate <=> H+ + Cl- + 4-Carboxymethylenebut-2-en-4-olide (rxn06711)
- 2-Chloro-5-oxo-2,5-dihydrofuran-2-acetate <=> CO2 + Cl- + Protoanemonin (rxn25899)
- H2O + 2-Chloro-5-oxo-2,5-dihydrofuran-2-acetate <=> 2 H+ + Cl- + Maleylacetate (rxn25933)